Left side:
- (9Z)-hexadecenoyl-CoA [palmitoleoyl-CoA(4−)]: CHEBI:61540; formula C37H60N7O17P3S, charge -4; SMILES CCCCCC/C=C\CCCCCCCC(=O)SCCNC(=O)CCNC(=O)[C@H](O)C(C)(C)COP(=O)([O-])OP(=O)([O-])OC[C@H]1O[C@@H](n2cnc3c(N)ncnc32)[C@H](O)[C@@H]1OP(=O)([O-])[O-]
- H2O [water]: CHEBI:15377; formula H2O, charge 0; SMILES O
Right side:
- S-(9Z-hexadecenoyl)-4'-phosphopantetheine [S-(9Z-hexadecenoyl)-4'-phosphopantetheine(2−)]: CHEBI:172388; formula C27H49N2O8PS, charge -2; SMILES CCCCCC/C=C\CCCCCCCC(=O)SCCNC(=O)CCNC(=O)[C@H](O)C(C)(C)COP(=O)([O-])[O-]
- adenosine 3',5'-bisphosphate [adenosine 3',5'-bismonophosphate(4−)]: CHEBI:58343; formula C10H11N5O10P2, charge -4; SMILES Nc1ncnc2c1ncn2[C@@H]1O[C@H](COP(=O)([O-])[O-])[C@@H](OP(=O)([O-])[O-])[C@H]1O
- 2 x H(+) [hydron]: CHEBI:15378; formula H, charge 1; SMILES [H+]
Reaction SMILES (left to right): CCCCCC/C=C\CCCCCCCC(=O)SCCNC(=O)CCNC(=O)[C@H](O)C(C)(C)COP(=O)([O-])OP(=O)([O-])OC[C@H]1O[C@@H](N2C=NC3=C2N=CN=C3N)[C@H](O)[C@@H]1OP(=O)([O-])[O-].[H]O[H]>>CCCCCC/C=C\CCCCCCCC(=O)SCCNC(=O)CCNC(=O)[C@H](O)C(C)(C)COP(=O)([O-])[O-].NC1=NC=NC2=C1N=CN2[C@@H]1O[C@H](COP(=O)([O-])[O-])[C@@H](OP(=O)([O-])[O-])[C@H]1O.[H+].[H+]
Status: approved, chemically balanced.

Enzymes curated in Swiss-Prot (7 proteins, 7 organisms):
- Mus musculus (Mouse): Nudt19, Acyl-coenzyme A diphosphatase NUDT19 (P11930; physiological direction left-to-right; experimental; PMID:16185196)
- Gallus gallus (Chicken): NUDT19, Acyl-coenzyme A diphosphatase NUDT19 (Q5ZL13; physiological direction left-to-right; by similarity)
- Homo sapiens (Human): NUDT19, Acyl-coenzyme A diphosphatase NUDT19 (A8MXV4; physiological direction left-to-right; by similarity)
- Mus caroli (Ryukyu mouse) (Ricefield mouse): Nudt19, Acyl-coenzyme A diphosphatase NUDT19 (Q7M0H3; physiological direction left-to-right; by similarity)
- Mus saxicola (Elliot's brown spiny mouse) (Rock-loving mouse): Nudt19, Acyl-coenzyme A diphosphatase NUDT19 (Q7M0H4; physiological direction left-to-right; by similarity)
- Rattus norvegicus (Rat): Nudt19, Acyl-coenzyme A diphosphatase NUDT19 (Q6AYD9; physiological direction left-to-right; by similarity)
- Xenopus laevis (African clawed frog): nudt19, Acyl-coenzyme A diphosphatase NUDT19 (Q5PQ50; physiological direction left-to-right; by similarity)

Literature: PMID:16185196

These participants make up RHEA:67540: (9Z)-hexadecenoyl-CoA + H2O = S-(9Z-hexadecenoyl)-4'-phosphopantetheine + adenosine 3',5'-bisphosphate + 2 H(+)
Gene Ontology function: GO:0010945 coenzyme A diphosphatase activity
Specific form of: an acyl-CoA + H2O = an acyl-4'-phosphopantetheine + adenosine 3',5'-bisphosphate + 2 H(+) (RHEA:50044)
